glutamine---phenylpyruvate transaminase
EC 2.6.1.64
Class: Transferases > Transferring nitrogenous groups > Transaminases
Systematic name: L-glutamine:phenylpyruvate aminotransferase
Also called: glutamine transaminase K; glutamine-phenylpyruvate aminotransferase

Reaction:
- L-glutamine + phenylpyruvate = 2-oxoglutaramate + L-phenylalanine

Reactions in KEGG:
- L-Glutamine + Phenylpyruvate <=> 2-Oxoglutaramate + L-Phenylalanine (R01375)

Substrates:
- L-glutamine; phenylpyruvate

Products:
- 2-oxoglutaramate; L-phenylalanine

Comment:
- A pyridoxal-phosphate protein. L-Methionine, L-histidine and L-tyrosine can act as donors. The enzyme has little activity on pyruvate and glyoxylate (cf. EC 2.6.1.15 glutamine---pyruvate transaminase).

Orthologs:
- kynurenine---oxoglutarate transaminase / cysteine-S-conjugate beta-lyase / glutamine---phenylpyruvate transaminase (CCBL, K00816): human KYAT3, KYAT1

History:
- EC 2.6.1.64 created 1984

References:
- Cooper AJ. Purification of soluble and mitochondrial glutamine transaminase K from rat kidney. Use of a sensitive assay involving transamination between L-phenylalanine and alpha-keto-gamma-methiolbutyrate. Anal Biochem 89:451-60 (1978) PMID:727444
- Cooper AJ and Meister A. Isolation and properties of a new glutamine transaminase from rat kidney. J Biol Chem 249:2554-61 (1974) PMID:4822504
